Relations of Homo sapiens MIR4706 in Comparative Toxicogenomics Database, through Pathway Commons

MIR4706 is affected by chromium(6+) [PMID 35101437].